Equation: pentalenolactone D + 2 2-oxoglutarate + 2 O2 = pentalenolactone F + 2 succinate + 2 CO2 + H2O
Left side:
- pentalenolactone D [pentalenolactone D(1−)]: CHEBI:70787; formula C15H19O4, charge -1; SMILES C[C@@H]1C(=O)OC[C@H]2C(C(=O)[O-])=C[C@@H]3CC(C)(C)C[C@]312
- 2 x 2-oxoglutarate [2-oxoglutarate(2−)]: CHEBI:16810; formula C5H4O5, charge -2; SMILES O=C([O-])CCC(=O)C(=O)[O-]
- 2 x O2 [dioxygen]: CHEBI:15379; formula O2, charge 0; SMILES O=O
Right side:
- pentalenolactone F [pentalenolactone F(1−)]: CHEBI:70789; formula C15H17O5, charge -1; SMILES CC1(C)C[C@H]2C=C(C(=O)[O-])[C@@H]3COC(=O)[C@]4(CO4)[C@]23C1
- H2O [water]: CHEBI:15377; formula H2O, charge 0; SMILES O
- 2 x succinate [succinate(2−)]: CHEBI:30031; formula C4H4O4, charge -2; SMILES O=C([O-])CCC(=O)[O-]
- 2 x CO2 [carbon dioxide]: CHEBI:16526; formula CO2, charge 0; SMILES O=C=O
Reaction SMILES (left to right): [H][C@@]12COC(=O)[C@@H](C)[C@@]13CC(C)(C)C[C@@]3([H])/C=C\2C(=O)[O-].O=C([O-])CCC(=O)C(=O)[O-].O=C([O-])CCC(=O)C(=O)[O-].O=O.O=O>>[H][C@@]12COC(=O)[C@]3(CO3)[C@@]13CC(C)(C)C[C@@]3([H])/C=C\2C(=O)[O-].O=C([O-])CCC(=O)[O-].O=C([O-])CCC(=O)[O-].O=C=O.O=C=O.[H]O[H]
Status: approved, chemically balanced.

Enzymes curated in Swiss-Prot (3 proteins, 3 organisms):
- Streptomyces avermitilis (strain ATCC 31267 / DSM 46492 / JCM 5070 / NBRC 14893 / NCIMB 12804 / NRRL 8165 / MA-4680): ptlD (Q82IY7; experimental; PMID:21250661)
- Streptomyces arenae: pntD (E3VWI8)
- Streptomyces exfoliatus (Streptomyces hydrogenans): penD (E3VWK4)

Literature: PMID:21250661

Enzyme classification: EC 1.14.11.36, pentalenolactone F synthase
Cross-references: MetaCyc RXN-13751; KEGG R10145
Comment: Multi-step reaction: RHEA:34583 and RHEA:34587.
Rhea entry RHEA:34579.
